Protoporphyrin-IX biosynthesis in Bradyrhizobium diazoefficiens (strain JCM 10833 / BCRC 13528 / IAM 13628 / NBRC 14792 / USDA 110)

Class: Porphyrin-containing compound metabolism

Sub-pathway: 5-aminolevulinate from glycine
Step 1 of 1: 5-aminolevulinate synthase, gene hemA (bll1200), UniProt P08262, EC 2.3.1.37
  succinyl-CoA + glycine + H(+) = 5-aminolevulinate + CO2 + CoA [RHEA:12921]
  Cofactors: pyridoxal 5'-phosphate

Sub-pathway: coproporphyrinogen-III from 5-aminolevulinate
Step 1 of 4: Delta-aminolevulinic acid dehydratase, gene hemB (blr5037), UniProt P45622, EC 4.2.1.24
  2 5-aminolevulinate = porphobilinogen + 2 H2O + H(+) [RHEA:24064] PMID:8226669
  Cofactors: Mg(2+)
Step 4 of 4: Uroporphyrinogen decarboxylase, gene hemE (bll2399), UniProt Q89SK1, EC 4.1.1.37
  uroporphyrinogen III + 4 H(+) = coproporphyrinogen III + 4 CO2 [RHEA:19865]
  Location: Cytoplasm
  Evidence for the pathway: by sequence model

Sub-pathway: protoporphyrinogen-IX from coproporphyrinogen-III (AdoMet route)
Step 1 of 1: Oxygen-independent coproporphyrinogen III oxidase, gene hemN (bll7086), UniProt O31381, EC 1.3.98.3
  coproporphyrinogen III + 2 S-adenosyl-L-methionine = protoporphyrinogen IX + 2 5'-deoxyadenosine + 2 L-methionine + 2 CO2 [RHEA:15425]
  Cofactors: [4Fe-4S] cluster
  Location: Cytoplasm
  Function: Involved in the heme biosynthesis. Catalyzes the anaerobic oxidative decarboxylation of propionate groups of rings A and B of coproporphyrinogen III to yield the vinyl groups in protoporphyrinogen IX.

Sub-pathway: protoporphyrinogen-IX from coproporphyrinogen-III (O2 route)
Step 1 of 1: Oxygen-dependent coproporphyrinogen-III oxidase, gene hemF (bll2481), UniProt Q89SC2, EC 1.3.3.3
  coproporphyrinogen III + O2 + 2 H(+) = protoporphyrinogen IX + 2 CO2 + 2 H2O [RHEA:18257]
  Cofactors: a divalent metal cation
  Location: Cytoplasm
  Function: Involved in the heme biosynthesis. Catalyzes the aerobic oxidative decarboxylation of propionate groups of rings A and B of coproporphyrinogen-III to yield the vinyl groups in protoporphyrinogen-IX.
  Evidence for the pathway: by sequence model
